Relations of Homo sapiens RPL13AP3 in Comparative Toxicogenomics Database, through Pathway Commons

RPL13AP3 is affected by (R)-pantothenic acid [PMID 19397697]; 1-chloro-2,4-dinitrobenzene; 17beta-estradiol [PMID 23019147]; benzo[a]pyrene [PMID 27901495]; bisphenol A [PMID 31601247]; cannabidiol [PMID 34122009]; cisplatin [PMID 27392435]; fulvestrant [PMID 31601247]; valproic acid [PMID 29154799].